Enzyme: aspartate transaminase
EC 2.6.1.1
Class: Transferases > Transferring nitrogenous groups > Transaminases
Systematic name: L-aspartate:2-oxoglutarate aminotransferase
Also called: glutamic-oxaloacetic transaminase; glutamic-aspartic transaminase; transaminase A; AAT; AspT; 2-oxoglutarate-glutamate aminotransferase; aspartate alpha-ketoglutarate transaminase; aspartate aminotransferase; aspartate-2-oxoglutarate transaminase; aspartic acid aminotransferase; aspartic aminotransferase; aspartyl aminotransferase; AST (ambiguous); glutamate-oxalacetate aminotransferase; glutamate-oxalate transaminase; glutamic-aspartic aminotransferase; glutamic-oxalacetic transaminase; glutamic oxalic transaminase; GOT (enzyme) [ambiguous]; L-aspartate transaminase; L-aspartate-alpha-ketoglutarate transaminase; L-aspartate-2-ketoglutarate aminotransferase; L-aspartate-2-oxoglutarate aminotransferase; L-aspartate-2-oxoglutarate-transaminase; L-aspartic aminotransferase; oxaloacetate-aspartate aminotransferase; oxaloacetate transferase; aspartate:2-oxoglutarate aminotransferase; glutamate oxaloacetate transaminase

Reaction
- L-aspartate + 2-oxoglutarate = oxaloacetate + L-glutamate

Reactions in KEGG
- L-Phenylalanine + 2-Oxoglutarate <=> Phenylpyruvate + L-Glutamate (R00694)
- L-Tyrosine + 2-Oxoglutarate <=> 3-(4-Hydroxyphenyl)pyruvate + L-Glutamate (R00734)
- L-Cysteine + 2-Oxoglutarate <=> Mercaptopyruvate + L-Glutamate (R00895)
- L-Cysteine + 2-Oxoglutarate <=> Mercaptopyruvate + Glutamate (R00896)
- L-Cysteate + 2-Oxoglutarate <=> 3-Sulfopyruvate + L-Glutamate (R02433)
- 3-Sulfino-L-alanine + 2-Oxoglutarate <=> 3-Sulfinylpyruvate + L-Glutamate (R02619)
- L-erythro-4-Hydroxyglutamate + 2-Oxoglutarate <=> (4R)-4-Hydroxy-2-oxoglutarate + L-Glutamate (R05052)
- L-Aspartate + 2-Oxoglutarate <=> Oxaloacetate + L-Glutamate (R00355)

Substrates
- L-aspartate; 2-oxoglutarate

Products
- oxaloacetate; L-glutamate

Pathways
- Arginine biosynthesis (map00220)
- Alanine, aspartate and glutamate metabolism (map00250)
- Cysteine and methionine metabolism (map00270)
- Arginine and proline metabolism (map00330)
- Tyrosine metabolism (map00350)
- Phenylalanine metabolism (map00360)
- Phenylalanine, tyrosine and tryptophan biosynthesis (map00400)
- Novobiocin biosynthesis (map00401)
- Carbon fixation in photosynthetic organisms (map00710)
- Isoquinoline alkaloid biosynthesis (map00950)
- Tropane, piperidine and pyridine alkaloid biosynthesis (map00960)
- Metabolic pathways (map01100)
- Biosynthesis of secondary metabolites (map01110)
- Microbial metabolism in diverse environments (map01120)

Comment
- A pyridoxal-phosphate protein. Also acts on L-tyrosine, L-phenylalanine and L-tryptophan. Aspartate transaminase activity can be formed from the aromatic-amino-acid transaminase (EC 2.6.1.57) of Escherichia coli by controlled proteolysis [7], some EC 2.6.1.57 activity can be found in this enzyme from other sources [8]; indeed the enzymes are identical in Trichomonas vaginalis [6].

Orthologs
- aspartate aminotransferase, mitochondrial (GOT2, K14455): human GOT2; budding yeast AAT1; Arabidopsis ASP1
- bifunctional aspartate aminotransferase and glutamate/aspartate-prephenate aminotransferase (PAT, AAT, K15849): Arabidopsis AAT
- aspartate aminotransferase (aspB, K00812)
- aspartate aminotransferase (aspC, K00813): E. coli aspC
- aspartate aminotransferase, cytoplasmic (GOT1, AAT2, K14454): human GOT1L1, GOT1; budding yeast AAT2; Arabidopsis ASP4, ASP3, ASP2
- aspartate aminotransferase (yhdR, K11358)
- aspartate aminotransferase, chloroplastic (ASP5, K00811): Arabidopsis ASP5

History
- EC 2.6.1.1 created 1961, modified 1976

References
- Banks BEC and Vernon CA. Transamination. Part I. The isolation of the apoenzyme of glutamic-aspartic transaminase from pig heart muscle. J Chem Soc (Lond) 1698-1705 (1961)
- Bertland LH and Kaplan NO. Chicken heart soluble aspartate aminotransferase. Purification and properties. Biochemistry 7:134-42 (1968) PMID:5758538
- Forest JC and Wightman F. Amino acid metabolism in plants. III. Purification and some properties of a multispecific aminotransferase isolated from bushbean seedlings (Phaseolus vulgaris L.). Can J Biochem 50:813-829 (1973)
- HENSON CP and CLELAND WW. KINETIC STUDIES OF GLUTAMIC OXALOACETIC TRANSAMINASE ISOZYMES. Biochemistry 3:338-45 (1964) PMID:14155095
- JENKINS WT et al. Glutamic aspartic transaminase. I. Assay, purification, and general properties. J Biol Chem 234:51-7 (1959) PMID:13610891
- Lowe PN and Rowe AF. Aspartate: 2-oxoglutarate aminotransferase from trichomonas vaginalis. Identity of aspartate aminotransferase and aromatic amino acid aminotransferase. Biochem J 232:689-95 (1985) PMID:3879173
- Mavrides C and Orr W. Multispecific aspartate and aromatic amino acid aminotransferases in Escherichia coli. J Biol Chem 250:4128-33 (1975) PMID:236311
- SCHREIBER G et al. [THE CONCENTRATION OF ASPARTATE AMINOTRANSFERASE FROM BREWERS' YEAST.] Biochem Z 340:13-20 (1964) PMID:14317947
- Shrawder E and Martinez-Carrion M. Evidence of phenylalanine transaminase activity in the isoenzymes of aspartate transaminase. J Biol Chem 247:2486-92 (1972) PMID:4623131
